Hydrogen sulfide biosynthesis in Escherichia coli (strain K12)

Class: Sulfur metabolism

Sub-pathway: sulfite from sulfate
Step 1 of 3: Sulfate adenylyltransferase subunit 2, gene cysD (b2752), UniProt P21156, EC 2.7.7.4
  sulfate + ATP + H(+) => adenosine 5'-phosphosulfate + diphosphate [RHEA:18133] PMID:2828368, PMID:8003495
  Regulation: Stimulated by an intrinsic GTPase (Probably CysN).
  Function: With CysN forms the ATP sulfurylase (ATPS) that catalyzes the adenylation of sulfate producing adenosine 5'-phosphosulfate (APS) and diphosphate, the first enzymatic step in sulfur assimilation pathway. APS synthesis involves the formation of a high-energy phosphoric-sulfuric acid anhydride bond driven by GTP hydrolysis by CysN coupled to ATP hydrolysis by CysD.
  Evidence for the pathway: experimental (PMID:2828368, PMID:8003495)
Step 1 of 3: Sulfate adenylyltransferase subunit 1, gene cysN (b2751), UniProt P23845, EC 2.7.7.4
  sulfate + ATP + H(+) => adenosine 5'-phosphosulfate + diphosphate [RHEA:18133] PMID:2828368, PMID:8003495
  Regulation: GTPase activity is coupled to stimulation of the rate of APS formation.
  Function: With CysD forms the ATP sulfurylase (ATPS) that catalyzes the adenylation of sulfate producing adenosine 5'-phosphosulfate (APS) and diphosphate, the first enzymatic step in sulfur assimilation pathway. APS synthesis involves the formation of a high-energy phosphoric-sulfuric acid anhydride bond driven by GTP hydrolysis by CysN coupled to ATP hydrolysis by CysD.
  Evidence for the pathway: experimental (PMID:2828368, PMID:8003495)
Step 2 of 3: Adenylyl-sulfate kinase, gene cysC (b2750), UniProt P0A6J1, EC 2.7.1.25
  adenosine 5'-phosphosulfate + ATP = 3'-phosphoadenylyl sulfate + ADP + H(+) [RHEA:24152] PMID:1332767
  Evidence for the pathway: curator inference (PMID:1332767)
Step 3 of 3: Phosphoadenosine 5'-phosphosulfate reductase, gene cysH (b2762), UniProt P17854, EC 1.8.4.8
  [thioredoxin]-disulfide + sulfite + adenosine 3',5'-bisphosphate + 2 H(+) = [thioredoxin]-dithiol + 3'-phosphoadenylyl sulfate [RHEA:11724] PMID:7588765
  Regulation: Severely inhibited by reagents which covalently modify Cys groups in proteins.
  Location: Cytoplasm
  Function: Catalyzes the formation of sulfite from phosphoadenosine 5'-phosphosulfate (PAPS) using thioredoxin as an electron donor.
  Evidence for the pathway: by sequence model

Sub-pathway: hydrogen sulfide from sulfite (NADPH route)
Step 1 of 1: Sulfite reductase [NADPH] hemoprotein beta-component, gene cysI (b2763), UniProt P17846, EC 1.8.1.2
  hydrogen sulfide + 3 NADP(+) + 3 H2O = sulfite + 3 NADPH + 4 H(+) [RHEA:13801]
  Cofactors: siroheme, [4Fe-4S] cluster
  Function: Component of the sulfite reductase complex that catalyzes the 6-electron reduction of sulfite to sulfide. This is one of several activities required for the biosynthesis of L-cysteine from sulfate.
  Evidence for the pathway: by sequence model
Step 1 of 1: Sulfite reductase [NADPH] flavoprotein alpha-component, gene cysJ (b2764), UniProt P38038, EC 1.8.1.2
  hydrogen sulfide + 3 NADP(+) + 3 H2O = sulfite + 3 NADPH + 4 H(+) [RHEA:13801] PMID:10860732
  Cofactors: FAD, FMN
  Function: Component of the sulfite reductase complex that catalyzes the 6-electron reduction of sulfite to sulfide. This is one of several activities required for the biosynthesis of L-cysteine from sulfate. The flavoprotein component catalyzes the electron flow from NADPH -> FAD -> FMN to the hemoprotein component.
  Function: In addition to its role in the sulfite reductase complex, it functions as a specific partner of the YcbX molybdoenzyme in the detoxification of N-hydroxylated base analogs (PubMed:20118259). CysJ mediates the N-reductive reaction through its NADPH:flavin oxidoreductase activity (PubMed:20118259). It may provide reducing equivalents to its partner YcbX, which ultimately performs the reduction of 6-N-hydroxylaminopurine (HAP) to non-toxic adenine (PubMed:20118259). The role of CysJ in base analog detoxification is independent of CysI and sulfite reductase (PubMed:20118259).
  Evidence for the pathway: by sequence model
